Directionality of transketolase 2 (TKT2) impacts the in silico essentiality of two genes encoding EDD and EDA from the Entner–Doudoroff pathway
Large-scale kinetic metabolic models of Pseudomonas putida KT2440 for consistent design of metabolic engineering strategies. Milenko Tokic, et al. Biotechnol Biofuels. 2020;13:33. PMC7048048, F2

The directionality of transketolase 2 (TKT2) impacts the in silico essentiality of two genes encoding EDD and EDA from the Entner–Doudoroff pathway. a If TKT2 operates towards production of g3p, then due to the stoichiometric coupling transketolase 1 (TKT1) and transaldolase (TALA) are unidirectional and EDD and EDA are not in silico essential. b If TKT2 operates towards consumption of g3p, EDD and EDA are in silico essential irrespectively of the directionalities of TKT1 and TALA

Possible Homo sapiens genes, matched automatically to the figure's text: ADO, RPE, EDA
